Regulated entity: MCM7
Type: protein
Organism: Homo sapiens
Identifier: P33993
Protein name: DNA replication licensing factor MCM7

Curated causal relations that act on it:
- EIF3E (Eukaryotic translation initiation factor 3 subunit E) stabilizes MCM7 by binding.
  Evidence (PMID 17310990; Homo sapiens, HEK-293T cell): Our data show that INT6 interacts with a C-terminal domain of MCM7. Collectively, our observations suggest that INT6 restrains the increased degradation of MCM7 occurring during DNA replication by protecting its polyubiquitylated derivatives from the proteasome activity.
- CDC7 (Cell division cycle 7-related protein kinase) up-regulates MCM7 by phosphorylation.
  Evidence (PMID 21070963; Homo sapiens): We propose that phosphorylation of mcm4/6 s/tp sites, which are already phosphorylated in g1, allows initial mcm2-7 phosphorylation by ddk and initiation from the first origins of replication ( fig. 7ai ).
- LYN (Tyrosine-protein kinase Lyn) up-regulates the activity of MCM7 by phosphorylation at Tyr600 (WASKDATyTSARTLL).
  Evidence (PMID 23764002; Homo sapiens): Lyn phosphorylates MCM7 at Y600. These evidences suggest that Lyn mediated Y600 phosphorylation may regulate MCM7 function in DNA replication licensing.
- UBE3A (Ubiquitin-protein ligase E3A) destabilizes MCM7 by polyubiquitination.
  Evidence (PMID 9852095; Homo sapiens, HeLa cell): The characterization of this interaction in turn led to the discovery that Mcm7 is a substrate for both E6-AP-dependent and -independent ubiquitination and is specifically targeted for degradation by the 26 S proteasome.